# ribokinase (Ribokinase, rbsK, UniProt P0A9J6)

Organism: Escherichia coli K-12
EC: 2.7.1.15
Copies in the complex: 2

## Function
Involved in phosphotransferase activity, alcohol group as acceptor. ATP + D-ribose = ADP + D-ribose 5-phosphate.

## Reactions catalysed
D-Ribose + Adenosine triphosphate => D-Ribose 5-phosphate + Adenosine diphosphate + Hydrogen Ion